ModelSEED biochemistry: compounds

Nigakilactone E (cpd17291): formula C24H34O8, charge 0; SMILES COC1=C[C@@H](C)[C@@H]2C[C@H]3OC(=O)C[C@H]4[C@](C)(O)[C@H](OC)[C@@H](OC(C)=O)[C@H]([C@@]2(C)C1=O)[C@@]34C; InChIKey ISYHXQAQWVPQKA-SNPVAWBPSA-N; KEGG C17030
Nigakilactone F (cpd17292): formula C22H32O7, charge 0; SMILES COC1=C[C@@H](C)[C@@H]2C[C@H]3OC(=O)C[C@H]4[C@](C)(O)[C@H](OC)[C@@H](O)[C@H]([C@@]2(C)C1=O)[C@@]34C; InChIKey OFOPXAFBCZQTFU-KOEFXMDHSA-N; KEGG C17031
Nigakilactone H (cpd17293): formula C22H32O8, charge 0; SMILES COC1=C[C@@H](C)[C@@H]2C[C@H]3OC(=O)C[C@]4(O)[C@@]3(C)[C@H]([C@H](O)[C@@H](OC)[C@@]4(C)O)[C@@]2(C)C1=O; InChIKey WTMHOKZZJFYIGE-FCESQLEQSA-N; KEGG C17032
Nigakilactone K (cpd17294): formula C22H30O7, charge 0; SMILES COC1=C[C@@H](C)[C@@H]2C[C@H]3OC(=O)C=C4[C@@]3(C)[C@H]([C@H](O)[C@@H](OC)[C@@]4(C)O)[C@@]2(C)C1=O; InChIKey SNMPZKRDNBYWNT-WFIBXBHZSA-N; KEGG C17033
Nigakilactone L (cpd17295): formula C22H30O7, charge 0; SMILES COC1=C[C@@H](C)[C@@H]2C[C@H]3OC(=O)CC4[C@@]3(C)[C@H]([C@@H]3OCO[C@H]3[C@@]4(C)O)[C@@]2(C)C1=O; InChIKey DUAQCTANPNATFA-IXRXLRCOSA-N; KEGG C17034
Nigakilactone M (cpd17296): formula C21H30O7, charge 0; SMILES COC1=C[C@@H](C)[C@@H]2C[C@H]3OC(=O)C[C@@]4(O)[C@@H](C)[C@H](O)[C@@H](O)[C@H]([C@@]2(C)C1=O)[C@@]34C; InChIKey JTUXCVKEZIPSKW-WMJZPHELSA-N; KEGG C17035
Nigakilactone N (cpd17297): formula C21H30O7, charge 0; SMILES COC1=C[C@@H](C)[C@@H]2C[C@H]3OC(=O)C[C@H]4[C@](C)(O)[C@H](O)[C@@H](O)[C@H]([C@@]2(C)C1=O)[C@@]34C; InChIKey WNKCCKMAFDLLDA-CMYVXUCTSA-N; KEGG C17036
Ophiopogonin B (cpd17298): formula C39H62O12, charge 0; SMILES C[C@@H]1CC[C@@]2(OC1)O[C@H]1C[C@H]3[C@@H]4CC=C5C[C@@H](O)C[C@@H](O[C@@H]6O[C@H](C)[C@H](O)[C@H](O)[C@H]6O[C@@H]6O[C@@H](C)[C@H](O)[C@@H](O)[C@H]6O)[C@]5(C)[C@H]4CC[C@]3(C)[C@H]1[C@@H]2C; InChIKey OWGURJWJHWYCIQ-AKYREZHBSA-N; KEGG C17038, G01135
Obtusifolin (cpd17299): formula C16H12O5, charge 0; SMILES COc1c(O)c(C)cc2c1C(=O)c1c(O)cccc1C2=O; InChIKey NYRXUBDGDSRBGB-UHFFFAOYSA-N; KEGG C17039
Obtusin (cpd17300): formula C18H16O7, charge 0; SMILES COc1cc2c(c(O)c1OC)C(=O)c1c(cc(C)c(O)c1OC)C2=O; InChIKey CFLNHFUPWNRWJA-UHFFFAOYSA-N; KEGG C17040
Ophiopogonin A (cpd17301): formula C41H64O13, charge 0; SMILES CC(=O)O[C@@H]1[C@@H](O)[C@H](C)O[C@@H](O[C@H]2[C@H](O[C@@H]3C[C@H](O)CC4=CC[C@H]5[C@@H]6C[C@@H]7O[C@]8(CC[C@@H](C)CO8)[C@@H](C)[C@@H]7[C@@]6(C)CC[C@@H]5[C@]43C)O[C@H](C)[C@H](O)[C@@H]2O)[C@@H]1O; InChIKey KSIVGTKSVYIZEB-GDUJLLAZSA-N; KEGG C17041
Ophiopogonin D (cpd17302): formula C44H70O16, charge 0; SMILES C[C@@H]1CC[C@@]2(OC1)O[C@H]1C[C@H]3[C@@H]4CC=C5C[C@@H](O)C[C@@H](O[C@@H]6O[C@H](C)[C@H](O)[C@H](O[C@@H]7OC[C@@H](O)[C@H](O)[C@H]7O)[C@H]6O[C@@H]6O[C@@H](C)[C@H](O)[C@@H](O)[C@H]6O)[C@]5(C)[C@H]4CC[C@]3(C)[C@H]1[C@@H]2C; InChIKey FHKHGNFKBPFJCB-LYLKFOBISA-N; KEGG C17042
Ophiopogonin C (cpd17303): formula C46H72O17, charge 0; KEGG C17043
Pachymic acid (cpd17304): formula C33H51O5, charge -1; SMILES C=C(CC[C@@H](C(=O)[O-])[C@H]1[C@H](O)C[C@@]2(C)C3=C(CC[C@]12C)[C@@]1(C)CC[C@H](OC(C)=O)C(C)(C)[C@@H]1CC3)C(C)C; InChIKey VDYCLYGKCGVBHN-DRCQUEPLSA-M; KEGG C17044
Physcion (cpd17305): formula C16H12O5, charge 0; SMILES COc1cc(O)c2c(c1)C(=O)c1cc(C)cc(O)c1C2=O; InChIKey FFWOKTFYGVYKIR-UHFFFAOYSA-N; synonyms Emodin monomethyl ether; Parienin; Rheochrysidin; KEGG C17045
Phellodendrine (cpd17306): formula C20H24NO4, charge 1; SMILES COc1cc2c(cc1O)C[C@H]1c3cc(O)c(OC)cc3CC[N@@+]1(C)C2; InChIKey RBBVPNQTBKHOEQ-KKSFZXQISA-O; KEGG C17046
Phellopterin (cpd17307): formula C17H16O5, charge 0; SMILES COc1c2ccoc2c(OCC=C(C)C)c2oc(=O)ccc12; InChIKey BMLZFLQMBMYVHG-UHFFFAOYSA-N; KEGG C17047
Forsythin (cpd17308): formula C27H34O11, charge 0; SMILES COc1ccc([C@@H]2OC[C@H]3[C@@H]2CO[C@@H]3c2ccc(O[C@@H]3O[C@H](CO)[C@@H](O)[C@H](O)[C@H]3O)c(OC)c2)cc1OC; InChIKey KFFCKOBAHMGTMW-LGQRSHAYSA-N; synonyms Phillyrin; KEGG C17048
Picrasin A (cpd17309): formula C26H34O8, charge 0; SMILES COC1=C[C@@H](C)[C@@H]2C[C@H]3OC(=O)C[C@@H]4[C@@]3(C)[C@H]([C@H](O)C[C@@]4(C)C(=O)[C@H]3COC(=O)C3)[C@@]2(C)C1=O; InChIKey BIJFTRIMTHYJOV-QRWZCSJESA-N; synonyms Nigakilactone G; KEGG C17049
Picrasin B (cpd17310): formula C21H28O6, charge 0; SMILES COC1=C(C)[C@@H]2CC(=O)O[C@@H]3C[C@H]4[C@H](C)C[C@H](O)C(=O)[C@]4(C)[C@@H](C1=O)[C@@]32C; InChIKey GESOKLRVLMVNMO-WCAPFRRUSA-N; synonyms Nigakilactone I; KEGG C17050
Picrasin D (cpd17311): formula C22H30O6, charge 0; SMILES COC1=C[C@@H](C)[C@@H]2C[C@H]3OC(=O)C[C@H]4C(C)[C@@H]5OCO[C@H]5[C@H]([C@@]2(C)C1=O)[C@@]34C; InChIKey GNPWDPZTRHBTJY-ZXXQBWPGSA-N; KEGG C17051
Picrasin E (cpd17312): formula C22H30O7, charge 0; SMILES COC1=C[C@@H](C)[C@@H]2C[C@H]3OC(=O)C[C@@]4(O)[C@@H](C)[C@@H]5OCO[C@H]5[C@H]([C@@]2(C)C1=O)[C@@]34C; InChIKey MPKJVOULXZBGDT-ATNJLCLCSA-N; KEGG C17052
Picrasin F (cpd17313): formula C22H30O8, charge 0; SMILES COC1=C[C@@H](C)[C@@H]2C[C@H]3OC(=O)C[C@]4(O)[C@@]3(C)[C@H]([C@@H]3OCO[C@H]3[C@@]4(C)O)[C@@]2(C)C1=O; InChIKey PTNGNIZYEVURDF-FCESQLEQSA-N; KEGG C17053
Picrasin G (cpd17314): formula C21H28O7, charge 0; SMILES COC1=C(C)[C@]2(O)CC(=O)O[C@@H]3C[C@H]4[C@H](C)C[C@H](O)C(=O)[C@]4(C)[C@@H](C1=O)[C@@]32C; InChIKey WUGDTWXOAUNOCM-NJECMDHZSA-N; KEGG C17054
Plantaginin (cpd17316): formula C21H19O11, charge -1; SMILES O=c1cc(-c2ccc(O)cc2)oc2cc(O[C@@H]3O[C@H](CO)[C@@H](O)[C@H](O)[C@H]3O)c(O)c([O-])c12; InChIKey VUGRLRAUZWGZJP-IAAKTDFRSA-M; synonyms Scutellarein 7beta-D-glucopyranoside; KEGG C17056
Puerarin xyloside (cpd17317): formula C26H28O13, charge 0; SMILES O=c1c(-c2ccc(O)cc2)coc2c([C@@H]3O[C@H](CO)[C@@H](O)[C@H](O)[C@H]3O)c(O[C@H]3OC[C@@H](O)[C@H](O)[C@H]3O)ccc12; InChIKey NAAXIGQVODQJOV-PXYOAQHISA-N; KEGG C17057
Bufogein (cpd17318): formula C24H32O4, charge 0; SMILES C[C@]12CC[C@H](O)C[C@H]1CCC1C2CC[C@]2(C)[C@@H](c3ccc(=O)oc3)C[C@H]3O[C@]132; InChIKey ATLJNLYIJOCWJE-NEKURZDCSA-N; synonyms Resibufogenin; KEGG C17058
Rhamnocitrin (cpd17319): formula C16H11O6, charge -1; SMILES COc1cc(O)c2c(=O)c([O-])c(-c3ccc(O)cc3)oc2c1; InChIKey MQSZRBPYXNEFHF-UHFFFAOYSA-M; synonyms 3,4',5-Trihydroxy-7-methoxyflavone; 7-Methylkaempferol; KEGG C17059
Isotetrandrine (cpd17320): formula C38H44N2O6, charge 2; SMILES COc1ccc2cc1Oc1ccc(cc1)CC1c3cc(c(OC)cc3CC[NH+]1C)Oc1c(OC)c(OC)cc3c1C(C2)[NH+](C)CC3; InChIKey WVTKBKWTSCPRNU-UHFFFAOYSA-P; KEGG C17060
Rb+ (cpd17321): formula Rb, charge 1; SMILES [Rb+]; InChIKey NCCSSGKUIKYAJD-UHFFFAOYSA-N; synonyms RbI; Rubidium; Rubidium cation; Rubidium ion; Rubidium(1+); rubidium ion; rubidium(I); KEGG C17061; MetaCyc RB+
Safranal (cpd17322): formula C10H14O, charge 0; SMILES CC1=C(C=O)C(C)(C)CC=C1; InChIKey SGAWOGXMMPSZPB-UHFFFAOYSA-N; KEGG C17062; MetaCyc CPD-8669; reaction: Picrocrocin + deltaH <=> D-Glucose + Safranal (rxn41639)
Salicifoline (cpd17323): formula C12H20NO2, charge 1; SMILES COc1ccc(CC[N+](C)(C)C)cc1O; InChIKey REIMFKRWHOKOHQ-UHFFFAOYSA-O; KEGG C17063
Schizandrin (cpd17324): formula C24H32O7, charge 0; SMILES COc1cc2c(c(OC)c1OC)-c1c(cc(OC)c(OC)c1OC)CC(C)(O)C(C)C2; InChIKey YEFOAORQXAOVJQ-UHFFFAOYSA-N; KEGG C17064
Sesquicarene (cpd17325): formula C15H24, charge 0; SMILES CC(C)=CCC[C@@]1(C)[C@@H]2C=C(C)CC[C@@H]21; InChIKey MZOWOHKNFKJFFD-RRFJBIMHSA-N; KEGG C17065
Shanzhiside (cpd17326): formula C16H23O11, charge -1; SMILES C[C@]1(O)C[C@@H](O)[C@@H]2C(C(=O)[O-])=CO[C@@H](O[C@@H]3O[C@H](CO)[C@@H](O)[C@H](O)[C@H]3O)[C@@H]21; InChIKey YSIFYNVXJOGADM-KDYWOABDSA-M; KEGG C17066
Siaresinol (cpd17327): formula C30H47O4, charge -1; SMILES CC1(C)CC[C@]2(C(=O)[O-])CC[C@]3(C)C(=CC[C@@H]4[C@@]5(C)CC[C@H](O)C(C)(C)[C@@H]5CC[C@]43C)[C@@H]2[C@@H]1O; InChIKey KFALHTDSQSJCFC-LLICELPBSA-M; synonyms Siaresinolic acid; KEGG C17067
Valerosidate (cpd17328): formula C21H34O11, charge 0; SMILES CC(C)CC(=O)O[C@@H]1OC=C(CO[C@@H]2O[C@H](CO)[C@@H](O)[C@H](O)[C@H]2O)[C@H]2C[C@H](O)[C@@](C)(O)[C@@H]12; InChIKey LANCLZFYVLANQS-RHMPUOGUSA-N; synonyms Valerosidatum; KEGG C17068
Sophoranol (cpd17329): formula C15H25N2O2, charge 1; SMILES O=C1CCC[C@@H]2[C@H]3CCC[NH+]4CCC[C@@](O)(CN12)[C@@H]34; InChIKey VQYBAEAOOJBSTR-QHSBEEBCSA-O; synonyms 5-Hydroxymatrine; KEGG C17069
Sumaresinol (cpd17330): formula C30H47O4, charge -1; SMILES CC1(C)CC[C@]2(C(=O)[O-])CC[C@]3(C)C(=CC[C@@H]4[C@@]5(C)CC[C@H](O)C(C)(C)[C@@H]5[C@H](O)C[C@]43C)[C@@H]2C1; InChIKey KLHSKTMVSOWVLD-WPDRYGPBSA-M; synonyms Sumaresinolic acid; KEGG C17070
Sweroside (cpd17331): formula C16H22O9, charge 0; SMILES C=C[C@H]1[C@H](O[C@@H]2O[C@H](CO)[C@@H](O)[C@H](O)[C@H]2O)OC=C2C(=O)OCC[C@H]21; InChIKey VSJGJMKGNMDJCI-ZASXJUAOSA-N; KEGG C17071
Telocinobufagin (cpd17332): formula C24H34O5, charge 0; SMILES C[C@]12CC[C@H](O)C[C@@]1(O)CC[C@@H]1[C@@H]2CC[C@]2(C)[C@@H](c3ccc(=O)oc3)CC[C@]12O; InChIKey PBSOJKPTQWWJJD-ZBDZJSKLSA-N; KEGG C17072
Terpineol-4 (cpd17333): formula C10H18O, charge 0; SMILES CC1=CCC(O)(C(C)C)CC1; InChIKey WRYLYDPHFGVWKC-UHFFFAOYSA-N; synonyms (+-)-p-Menth-1-en-4-ol; 1-Menthene-4-ol; 1-Methyl-4-isopropyl-1-cyclohexen-4-ol; 1-Terpinen-4-ol; 1-isopropyl-4-methylcyclohex-3-en-1-ol; 1-p-Menthen-4-ol; 1-para-Menthen-4-ol; 4-Carvomenthenol; KEGG C17073; ChEBI 78884; reaction: H2O + Geranyldiphosphate => PPi + Terpineol-4 (rxn54783)
Timosaponin A-I (cpd17334): formula C33H54O8, charge 0; SMILES CC1CC[C@@]2(OC1)O[C@H]1C[C@H]3[C@@H]4CC[C@@H]5C[C@@H](O[C@@H]6O[C@H](CO)[C@H](O)[C@H](O)[C@H]6O)CC[C@]5(C)[C@H]4CC[C@]3(C)[C@H]1[C@@H]2C; InChIKey ZNEIIZNXGCIAAL-GEUMLUQESA-N; KEGG C17074
Timosaponin A-III (cpd17335): formula C39H64O13, charge 0; SMILES C[C@H]1CC[C@@]2(OC1)O[C@H]1C[C@H]3[C@@H]4CC[C@@H]5C[C@@H](O[C@@H]6O[C@H](CO)[C@H](O)[C@H](O)[C@H]6O[C@@H]6O[C@H](CO)[C@@H](O)[C@H](O)[C@H]6O)CC[C@]5(C)[C@H]4CC[C@]3(C)[C@H]1[C@@H]2C; InChIKey MMTWXUQMLQGAPC-YXOKLLKRSA-N; synonyms Anemarrhenasaponin; Corchorusin D; Marcogenin diglycoside; KEGG C17075, G00519
Tuduranine (cpd17336): formula C18H20NO3, charge 1; SMILES COc1cc2c3c(c1OC)-c1cc(O)ccc1C[C@H]3[NH2+]CC2; InChIKey KUECBJOPWMRHEX-CQSZACIVSA-O; KEGG C17077
3-Bromotyrosine (cpd17337): formula C9H10BrNO3, charge 0; SMILES [NH3+]C(Cc1ccc(O)c(Br)c1)C(=O)[O-]; InChIKey HGWOSUKIFQMEIF-UHFFFAOYSA-N; synonyms 3-Bromo-tyrosine; KEGG C17079
3,5-Dibromotyrosine (cpd17338): formula C9H9Br2NO3, charge 0; SMILES [NH3+]C(Cc1cc(Br)c(O)c(Br)c1)C(=O)[O-]; InChIKey COESHZUDRKCEPA-UHFFFAOYSA-N; synonyms 3,5-Dibromo-tyrosine; KEGG C17080
Worenine (cpd17339): formula C20H16NO4, charge 1; SMILES Cc1c2[n+](cc3cc4c(cc13)OCO4)CCc1cc3c(cc1-2)OCO3; InChIKey LCXREBMNASQAOC-UHFFFAOYSA-N; KEGG C17083
6,6'-Dibromoindigo (cpd17340): formula C16H8Br2N2O2, charge 0; SMILES O=C1/C(=C2\Nc3cc(Br)ccc3C2=O)Nc2cc(Br)ccc21; InChIKey ZVAPIIDBWWULJN-BUHFOSPRSA-N; synonyms 6,6'-Dibromoindigotin; 6,6-dibromoindigo; 6,6-dibromoindigotin; 6-bromo-2-(6-bromo-3-hydroxy-1H-indol-2-yl)indol-3-one; Phoenician purple; Phoenician red; Tyrian purple; imperial dye; KEGG C17084; MetaCyc CPD-24351; reaction: Donor-H2 + tyriverdin <=> 2 MTTL + 6,6'-Dibromoindigo + Acceptor (rxn57727)
Zederone (cpd17341): formula C15H18O3, charge 0; SMILES C/C1=C\CC[C@]2(C)O[C@@H]2C(=O)c2c(C)coc2C1; InChIKey CVIVANCKIBYAOP-LTBMOJJQSA-N; KEGG C17085
Tyrindoxyl sulfate (cpd17342): formula C9H7BrNO4S2, charge -1; SMILES CSc1[nH]c2cc(Br)ccc2c1OS(=O)(=O)[O-]; InChIKey SATFYAMEGITBTG-UHFFFAOYSA-M; KEGG C17086; MetaCyc CPD-24353; reaction: H2O + Tyrindoxyl sulfate => Sulfate + H+ + tyrindoxyl (rxn58238)
dTDP-3-amino-3,6-dideoxy-D-allose (cpd17343): formula C16H26N3O14P2, charge -1; SMILES Cc1cn([C@H]2C[C@H](O)[C@@H](COP(=O)([O-])OP(=O)([O-])O[C@H]3O[C@H](C)[C@@H](O)[C@@H]([NH3+])[C@H]3O)O2)c(=O)[nH]c1=O; InChIKey KVYJLJOGNUNRJK-BVSJMFFESA-M; synonyms dTDP-(3R)-amino-3,6-dideoxy-D-glucose; KEGG C17087
alpha-Bergamotene (cpd17344): formula C15H24, charge 0; SMILES CC(C)=CCCC1(C)C2CC=C(C)C1C2; InChIKey YMBFCQPIMVLNIU-UHFFFAOYSA-N; KEGG C17088
6-Chloroindole (cpd17345): formula C8H6ClN, charge 0; SMILES Clc1ccc2cc[nH]c2c1; InChIKey YTYIMDRWPTUAHP-UHFFFAOYSA-N; synonyms 6-Chloro-1H-indole; KEGG C17089
alpha-Cyperone (cpd17346): formula C15H22O2, charge 0; SMILES C=C(C)[C@H]1CC2=C(C)C(=O)CC[C@@]2(C)CC1O; InChIKey JJQLZXVYTGKGNA-QTWGFKIWSA-N; KEGG C17090